Betaine biosynthesis via choline pathway in Burkholderia cenocepacia (strain ATCC BAA-245 / DSM 16553 / LMG 16656 / NCTC 13227 / J2315 / CF5610) (Burkholderia cepacia (strain J2315))

Class: Amine and polyamine biosynthesis

Regulator: HTH-type transcriptional regulator BetI, gene betI (BceJ2315_57770), UniProt B4EHJ0
  Function: Repressor involved in the biosynthesis of the osmoprotectant glycine betaine. It represses transcription of the choline transporter BetT and the genes of BetAB involved in the synthesis of glycine betaine (By similarity).

Sub-pathway: betaine aldehyde from choline (cytochrome c reductase route)
Step 1 of 1: Oxygen-dependent choline dehydrogenase, gene betA (BceJ2315_57790), UniProt B4EHJ2, EC 1.1.99.1, 1.2.1.8
  choline + A = betaine aldehyde + AH2 [RHEA:17433]
  betaine aldehyde + NAD(+) + H2O = glycine betaine + NADH + 2 H(+) [RHEA:15305]
  Cofactors: FAD
  Function: Involved in the biosynthesis of the osmoprotectant glycine betaine. Catalyzes the oxidation of choline to betaine aldehyde and betaine aldehyde to glycine betaine at the same rate.
  Evidence for the pathway: by sequence model

Sub-pathway: betaine from betaine aldehyde
Step 1 of 1: Betaine aldehyde dehydrogenase, gene betB (BceJ2315_57780), UniProt B4EHJ1, EC 1.2.1.8
  betaine aldehyde + NAD(+) + H2O => glycine betaine + NADH + 2 H(+) [RHEA:15305]
  Cofactors: K(+)
  Evidence for the pathway: by sequence model
